EC 2.6.1.46: diaminobutyrate-pyruvate transaminase (BRENDA)
Reaction: L-2,4-diaminobutanoate + pyruvate = L-aspartate 4-semialdehyde + L-alanine
Class: Transferases > Transferring nitrogenous groups > Transaminases
Synonyms: aminotransferase, diaminobutyrate-pyruvate, DAB transaminase, diaminobutyrate-pyruvate aminotransferase, diaminobutyric acid transaminase, EctB, L-2,4-diaminobutyric acid aminotransferase, L-diaminobutyric acid transaminase
BRENDA pathways: threonine metabolism
KEGG pathways: Glycine, serine and threonine metabolism; Microbial metabolism in diverse environments
MetaCyc pathways: baumannoferrin biosynthesis; ectoine biosynthesis; ectoine degradation; norspermidine biosynthesis; pyoverdine I biosynthesis; rhizobactin 1021 biosynthesis

Protein:
- Xanthomonas sp., Halomonas elongata, Halomonas elongata OUT300318, Methylotuvimicrobium alcaliphilum, Methylotuvimicrobium alcaliphilum 20Z [Rajagopal Rao 1969, Ono 1999, Reshetnikov 2006]
- gene pvdH; Pseudomonas aeruginosa [Vandenende 2004]
- strain DSM 1059; Halorhodospira halochloris [Peters 1990]
- strain DSM 2581; Halomonas elongata [Peters 1990]

Reaction and mechanism:
- L-2,4-diaminobutanoate + pyruvate = L-aspartate 4-semialdehyde + L-alanine (ping-pong kinetic mechanism); Pseudomonas aeruginosa [Vandenende 2004]

Natural substrates and products:
- enzyme is involved in biosynthesis of the pyoverdine siderophore; Pseudomonas aeruginosa [Vandenende 2004]
- L-2,4-diaminobutanoate + pyruvate <=> L-2-amino-4-oxobutanoate + L-alanine; Xanthomonas sp. [Rajagopal Rao 1969]
- L-2-amino-4-oxobutanoate + L-glutamate -> L-2,4-diaminobutanoate + 2-oxoglutarate (involved in the biosynthesis of the osmolyte ectoine in halophilic eubacteria); Halorhodospira halochloris, Halomonas elongata [Peters 1990]
- L-2-amino-4-oxobutanoate + L-glutamate <=> L-2,4-diaminobutanoate + 2-oxoglutarate; Halomonas elongata, Halomonas elongata OUT300318, Halomonas elongata OUT30018 [Ono 1999]

Substrates and products:
- no activity with 2-oxobutyrate as amino acceptor; Pseudomonas aeruginosa [Vandenende 2004]
- L-2,4-diaminobutanoate + 2-oxoglutarate -> L-aspartate 4-semialdehyde + L-glutamate; Methylotuvimicrobium alcaliphilum, Methylotuvimicrobium alcaliphilum 20Z [Reshetnikov 2006]
- L-2,4-diaminobutanoate + 2-oxoglutarate <=> L-aspartate 4-semialdehyde + L-glutamate (2-oxoglutarate is the best amino donor substrate); Pseudomonas aeruginosa [Vandenende 2004]
- L-2,4-diaminobutanoate + pyruvate <=> L-aspartate 4-semialdehyde + L-alanine (specificty for pyruvate is 41fold lower compared to 2-oxoglutarate); Pseudomonas aeruginosa [Vandenende 2004]
- L-2-amino-4-oxobutanoate + L-glutamate -> L-2,4-diaminobutanoate + 2-oxoglutarate; Halorhodospira halochloris, Halomonas elongata [Peters 1990]

Cofactors:
- pyridoxal 5'-phosphate; Pseudomonas aeruginosa [Vandenende 2004]

Metals and ions:
- iron-limiting conditions induce pyoverdine siderophore biosynthesis including enzyme activity; Pseudomonas aeruginosa [Vandenende 2004]
- probably no need for heavy-metal ions; Xanthomonas sp. [Rajagopal Rao 1969]
- K+ (required for activity and stability); Halomonas elongata [Ono 1999]

Inhibitors (-):
- EDTA has no effect; Xanthomonas sp. [Rajagopal Rao 1969]
- hydroxylamine (3.3 mM: 87% inhibition, 0.33 mM: 58.3% inhibition, 0.033 mM: 16.6% inhibition); Xanthomonas sp. [Rajagopal Rao 1969]
- Semicarbazide hydrochloride (20 mM: 83% inhibition, 10 mM: 63% inhibition); Xanthomonas sp. [Rajagopal Rao 1969]
- Sodium borohydride (5 mM: complete inhibition); Xanthomonas sp. [Rajagopal Rao 1969]

KM:
- steady-state kinetic analysis, enzyme shows a ping-pong kinetic mechanism; Pseudomonas aeruginosa [Vandenende 2004]
- 0.18 mM for 2-oxoglutarate (pH 7.5, 25°C, recombinant enzyme); Pseudomonas aeruginosa [Vandenende 2004]
- 0.26 mM for L-2,4-diaminobutanoate (pH 7.5, 25°C, with 2-oxoglutarate, recombinant enzyme); Pseudomonas aeruginosa [Vandenende 2004]
- 0.29 mM for L-2,4-diaminobutanoate (pH 7.5, 25°C, with pyruvate, recombinant enzyme); Pseudomonas aeruginosa [Vandenende 2004]
- 1.2 mM for L-glutamate (pH 9.1, 37ºC); Halorhodospira halochloris [Peters 1990]
- 1.85 mM for L-glutamate; Halomonas elongata [Peters 1990]
- 1.85 mM for L-glutamate (pH 9.1, 37ºC); Halorhodospira halochloris [Peters 1990]
- 4.5 mM for L-2-amino-4-oxobutanoate (pH 8.5, 25ºC); Halomonas elongata [Ono 1999]
- 6.2 mM for pyruvate (pH 7.5, 25°C, recombinant enzyme); Pseudomonas aeruginosa [Vandenende 2004]
- 9.1 mM for L-glutamate (pH 8.5, 25ºC); Halomonas elongata [Ono 1999]

kcat:
- 1.39 s-1 for 2-oxoglutarate (pH 7.5, 25°C, recombinant enzyme); Pseudomonas aeruginosa [Vandenende 2004]
- 1.39 s-1 for pyruvate (pH 7.5, 25°C, recombinant enzyme); Pseudomonas aeruginosa [Vandenende 2004]

Specific activity:
- 0.00092 µmol/min/mg; Xanthomonas sp. [Rajagopal Rao 1969]
- 0.054 µmol/min/mg; Halorhodospira halochloris [Peters 1990]
- 0.171 µmol/min/mg; Halomonas elongata [Peters 1990]
- 2.21 µmol/min/mg (purified recombinant enzyme, coupled assay with homoserine dehydrogenase from Saccharomyces cerevisiae); Pseudomonas aeruginosa [Vandenende 2004]

Subunits:
- tetramer (4 * 50000, recombinant enzyme, SDS-PAGE); Pseudomonas aeruginosa [Vandenende 2004]

Molecular weight:
- 183000 Da (recombinant enzyme, gel filtration); Pseudomonas aeruginosa [Vandenende 2004]
- 44000 Da (gel filtration); Halomonas elongata [Ono 1999]
- 50000 Da (4 * 50000, recombinant enzyme, SDS-PAGE); Pseudomonas aeruginosa [Vandenende 2004]

pH optimum:
- 7.5 (assay at); Pseudomonas aeruginosa [Vandenende 2004]
- 7.9; Halomonas elongata [Peters 1990]
- 8.2; Halorhodospira halochloris [Peters 1990]
- 8.6-8.7; Halomonas elongata [Ono 1999]
- 9; Xanthomonas sp. [Rajagopal Rao 1969]

Temperature optimum:
- 25 °C (assay at); Pseudomonas aeruginosa [Vandenende 2004]
- 25 °C (in presence of 0.4 M NaCl); Halomonas elongata [Ono 1999]
- 37 °C (assay at); Halorhodospira halochloris, Halomonas elongata [Peters 1990]

Storage:
- 0ºC, 100 mM 2,4-diaminobutyric acid; Halomonas elongata [Ono 1999]

Cloning:
- expressed in Escherichia coli; Methylotuvimicrobium alcaliphilum [Reshetnikov 2006]
- gene pvdH, DNA sequence determination and analysis, subcloning and expression in Escherichia coli, overexpression in enzyme-knockout Pseudomonas aeruginosa strain PAO1; Pseudomonas aeruginosa [Vandenende 2004]

Purification:
- 221fold, recombinantly overexpressed enzyme from Pseudomonas aeruginosa strain PAO1 by anion exchange chromatography and gel filtration to 90% purity; Pseudomonas aeruginosa [Vandenende 2004]
- ammonium sulfate fractionation; Xanthomonas sp. [Rajagopal Rao 1969]
- ammonium sulfate precipitation, Sepharose CL-6B; Halomonas elongata [Ono 1999]

Names used:
- DAB transaminase; Methylotuvimicrobium alcaliphilum [Reshetnikov 2006]
- diaminobutyric acid transaminase; Methylotuvimicrobium alcaliphilum [Reshetnikov 2006]
- EctB; Methylotuvimicrobium alcaliphilum [Reshetnikov 2006]
- L-2,4-diaminobutyric acid aminotransferase; Methylotuvimicrobium alcaliphilum [Reshetnikov 2006]

References:
[Rajagopal Rao 1969] Rajagopal Rao, D.; Hariharan, K.; Vijayalakshmi, K.R. A study of the metabolism of L-alpha gamma-diaminobutyric acid in a Xanthomonas species (1969), Biochem. J., 114, 107-115.
[Peters 1990] Peters, P.; Galinski, E.A.; Trüper, H.G. The biosynthesis of ectoine (1990), FEMS Microbiol. Lett., 71, 157-162.
[Ono 1999] Ono, H.; Sawada, K.; Khunajakr, N.; Tao, T.; Yamamoto, M.; Hiramoto, M.; Shinmyo, A.; Takano, M.; Murooka, Y. Characterization of biosynthetic enzymes for ectoine as a compatible solute in a moderately halophilic eubacterium, Halomonas elongata (1999), J. Bacteriol., 181, 91-99.
[Vandenende 2004] Vandenende, C.S.; Vlasschaert, M.; Seah, S.Y.K. Functional characterization of an aminotransferase required for pyoverdine siderophore biosynthesis in Pseudomonas aeruginosa PAO1 (2004), J. Bacteriol., 186, 5596-5602.
[Reshetnikov 2006] Reshetnikov, A.S.; Khmelenina, V.N.; Trotsenko, Y.A. Characterization of the ectoine biosynthesis genes of haloalkalotolerant obligate methanotroph "Methylomicrobium alcaliphilum 20Z" (2006), Arch. Microbiol., 184, 286-297.